Immunometabolism in the pathogenesis of vitiligo
Immunometabolism in the pathogenesis of vitiligo. Chen Lyu, et al. Front Immunol. 2022;13:1055958. PMC9684661, F1

Abnormal metabolic processes in melanocytes during oxidative stress. Oxidative stress triggered abnormal glycolipid metabolism within melanocytes, disrupting metabolic pathways. Melanocytes with mitochondrial disorders, abnormal melanin biosynthesis, and dysregulated metabolic pathway produce abnormal ROS, exacerbating oxidative stress. The orange-boxed portion of the figure shows outlier segments, as reported in recent literature. In addition, melanocytes interact with different immune cells in innate and adaptive immunity, leading to melanocyte loss ultimately. ARE, antioxidant response element; CAT, catalase; HO-1, heme oxygenase-1; Nrf2, nuclear factor E2-related factor 2; ROS, reactive oxygen species; SOD, superoxide dismutase; GLUTs, glucose transporters; PDC, pyruvate dehydrogenase complex; PDKs, pyruvate dehydrogenase kinase; ETC, electron transport chain; FAO, fatty acid oxidation; G-6-PD, glucose-6-phosphate dehydrogenase; UPR, unfolded protein response; DAMPs, damage-associated molecular patterns; NK, natural killer cells; ILC, innate lymphoid cells; IFN-γ, inteferon-γ; CXCL9, C-X-C motif chemokine ligand 9; CXCL10, C-X-C motif chemokine ligand 10; CXCL16, C-X-C motif chemokine ligand 16.

Possible Homo sapiens genes, matched automatically to the figure's text: PDC, G6PD, CXCL9, CXCL10, CXCL16, CAT
Possible Mus musculus genes, matched automatically to the figure's text: Pdc, trm, 106821731, Cxcl9, Cxcl10, Cxcl16, Cat
